MIBiG BGC0001879: type R and F tailocins

Organism: Pseudomonas fluorescens (NCBI taxon 294)
Biosynthetic class: other
Locus: JTGH01000018.1, positions 1425-40752. Evidence linking the locus to the compound: Gene expression correlated with compound production
Annotation: completeness complete, quality questionable.

Compounds
type R and F tailocins: bioactivity: antibacterial; structure evidence: Total synthesis

Genes, in cluster order
QS95_21670 (KIF57409.1; 860 aa, - strand): DNA mismatch repair protein MutS
QS95_21675 (KIF57410.1; 244 aa, + strand): transcriptional regulator
QS95_21680 (KIF57572.1; 138 aa, + strand): hypothetical protein
QS95_21685 (KIF57573.1; 132 aa, + strand): hypothetical protein
QS95_21690 (KIF57411.1; 112 aa, + strand): pyocin R2, holin
QS95_21695 (KIF57412.1; 173 aa, + strand): hypothetical protein
QS95_21700 (KIF57413.1; 202 aa, + strand): baseplate assembly protein
QS95_21705 (KIF57414.1; 110 aa, + strand): phage baseplate protein
QS95_21710 (KIF57415.1; 331 aa, + strand): baseplate J protein
QS95_21715 (KIF57416.1; 211 aa, + strand): tail protein
QS95_21730 (KIF57417.1; 182 aa, + strand): hypothetical protein
QS95_21735 (KIF57418.1; 61 aa, + strand): hypothetical protein
QS95_21740 (KIF57419.1; 388 aa, + strand): tail protein
QS95_21745 (KIF57420.1; 168 aa, + strand): phage tail protein
QS95_21750 (KIF57421.1; 193 aa, + strand): hypothetical protein
ptm (QS95_21755, KIF57422.1; 753 aa, + strand): phage tape measure bacteriocin
QS95_21760 (KIF57423.1; 127 aa, + strand): phage-like protein
QS95_21765 (KIF57424.1; 70 aa, + strand): tail protein
QS95_21770 (KIF57425.1; 342 aa, + strand): phage-like tail protein
QS95_21775 (KIF57426.1; 194 aa, + strand): prophage PSSSM-04
QS95_21780 (KIF57427.1; 59 aa, + strand): hypothetical protein
QS95_21785 (KIF57428.1; 498 aa, + strand): tail sheath protein
QS95_21790 (KIF57429.1; 115 aa, + strand): phage tail protein
QS95_21795 (KIF57430.1; 98 aa, + strand): ArsR family transcriptional regulator
QS95_21800 (KIF57431.1; 590 aa, + strand): tail protein
QS95_21805 (KIF57432.1; 411 aa, + strand): 2-hydroxyacid dehydrogenase
QS95_21810 (KIF57433.1; 345 aa, + strand): baseplate protein
QS95_21815 (KIF57434.1; 169 aa, + strand): phage assembly protein
QS95_21820 (KIF57435.1; 132 aa, + strand): phage GP46
QS95_21825 (KIF57436.1; 347 aa, + strand): baseplate J protein
QS95_21830 (KIF57437.1; 199 aa, + strand): phage tail protein
QS95_21835 (KIF57438.1; 243 aa, + strand): hypothetical protein
QS95_21840 (KIF57439.1; 141 aa, + strand): Caudovirales tail fiber assembly protein
QS95_21845 (KIF57440.1; 364 aa, + strand): phage tail protein
QS95_21850 (KIF57441.1; 188 aa, + strand): phage tail protein
QS95_21855 (KIF57442.1; 307 aa, + strand): hypothetical protein
QS95_21860 (KIF57443.1; 155 aa, + strand): hypothetical protein
QS95_21865 (KIF57444.1; 306 aa, + strand): tail fiber protein
QS95_21870 (KIF57445.1; 146 aa, + strand): hypothetical protein
QS95_21875 (KIF57446.1; 400 aa, + strand): carbohydrate-binding protein CenC
QS95_21880 (KIF57447.1; 80 aa, + strand): hypothetical protein
QS95_21885 (KIF57448.1; 187 aa, + strand): lysozyme
QS95_21890 (KIF57449.1; 176 aa, + strand): lysozyme
QS95_21895 (KIF57450.1; 166 aa, + strand): damage-inducible protein CinA
QS95_21900 (KIF57451.1; 352 aa, + strand): recombinase RecA
QS95_21905 (KIF57452.1; 156 aa, + strand): recombinase RecX

References: doi:10.1099/mic.0.056002-0, doi:10.1016/j.micres.2018.05.010